VMP1 Regulated by chi-miR-124a Effects Goat Myoblast Proliferation, Autophagy, and Apoptosis through the PI3K/ULK1/mTOR Signaling Pathway
VMP1 Regulated by chi-miR-124a Effects Goat Myoblast Proliferation, Autophagy, and Apoptosis through the PI3K/ULK1/mTOR Signaling Pathway. Yufang Liu, et al. Cells. 2022 Jul;11(14):2227. PMC9319091, F11

Flowchart of the effects of VMP1 regulated by miR-124a on the proliferation, autophagy, and apoptosis of goat myoblasts through the PI3K/AKT/mTOR signaling pathway.

Text mining of the figure suggests these Homo sapiens genes: VMP1, GER, MTOR
